Pathway figure: Signal transduction pathways involving c-fos
Paper: Genetic reporters of neuronal activity: c-Fos and G-CaMP6. Andrew E. Hudson. Methods Enzymol. 2018;603:197-220. PMC6045948, Figure 2
Candidate Homo sapiens genes, from OCR of the figure and alias matching: ELK1, MAPK1, MAPK3, RASGRF1, SRF

Caption: Signal transduction pathways involving c-fos. Calcium fluxes into the neuron during action potentials via NMDARs and voltage dependent calcium channels. The influx of Ca2+ binds calmodulin, activating CaMKII and then CREB. NMDAR activity also activates RasGRF1, activating the MAPK pathway via Ras and c-Raf activation, with resultant activation of CREB and Elk1. Elk1 binds SRF and acts as a transcription factor at SRE, while activated CREB acts as a transcription factor at CaRE, with resultant expression of c-fos mRNA. Once the c-Fos is transcribed, it binds to jun to form the transcription factor AP-1, which results in transcription of late response genes via the TRE (; ). Abbreviations: NMDAR, N-methyl-D-aspartate glutamine receptor; CaV1.2, L-type Calcium Channel; CaM, calmodulin; CaMKII, calcium/calmodulin dependent protein kinase II; RasGRF1: Ras-guanine nucleotide releasing factor; MEK1/2, mitogen-activated protein kinase kinase 1 and 2; MAPK1/3, mitogen-activated protein kinase 1 and 3; SRF, serum response factor; CREB, cyclic AMP response element-binding protein; AP-1, activating protein 1; SRE, serum response element; CRE, cAMP response elements; TRE, 12-O-Tetradecanoylphorbol-13-acetate response element.
